MNXR121654: reaction in the MetaNetX namespace

Reaction: 6-O-(indol-3-ylacetyl)-beta-D-glucose + H2O = D-glucose + H(+) + (indol-3-yl)acetate
Mass and charge balanced.
Compounds:
- 6-O-(indol-3-ylacetyl)-beta-D-glucose (MNXM11879; metacycM:INDOLE-3-ACETYL-BETA-6-D-GLUCOSE), C16H19NO7, charge 0, SMILES O=C(CC1=CNC2=C1C=CC=C2)OC[C@H]1O[C@@H](O)[C@H](O)[C@@H](O)[C@@H]1O
- H2O (WATER; mnx:WATER), H2O, charge 0, SMILES [H]O[H]
- D-glucose (MNXM1364061; chebi:4167), C6H12O6, charge 0, SMILES OC[C@H]1OC(O)[C@H](O)[C@@H](O)[C@@H]1O
- H(+) (MNXM1; mnx:PROTON), H, charge 1, SMILES [H+]
- (indol-3-yl)acetate (MNXM383; chebi:30854), C10H8NO2, charge -1, SMILES O=C([O-])CC1=CNC2=C1C=CC=C2
EC numbers: 3.1.1

The same reaction in each source database:
- MetaCyc RXN-3163: 6-O-(indol-3-ylacetyl)-beta-D-glucose + H2O => (indol-3-yl)acetate + D-glucopyranose + H+
- ModelSEED rxn40759: H2O + 6-O-indol-3-ylacetyl-beta-D-glucose = D-Glucose + H+ + Indoleacetate
